Reaction: 1,2-Diacyl-sn-glycerol(20:5(5Z,8Z,11Z,14Z,17Z)/16:2(9Z,12Z)) + Digalactosyl-diacylglycerol(20:5(5Z,8Z,11Z,14Z,17Z)/16:1(9Z)) = 1,2-Diacyl-3-O-galactosyl-sn-glycerol(20:5(5Z,8Z,11Z,14Z,17Z)/16:1(9Z)) + 1,2-Diacyl-3-O-galactosyl-sn-glycerol(20:5(5Z,8Z,11Z,14Z,17Z)/16:2(9Z,12Z))
Not balanced or not checked.
Compounds:
- 1,2-Diacyl-sn-glycerol(20:5(5Z,8Z,11Z,14Z,17Z)/16:2(9Z,12Z)) (MNXM1091565; biggM:12dgr205n3162n4)
- Digalactosyl-diacylglycerol(20:5(5Z,8Z,11Z,14Z,17Z)/16:1(9Z)) (MNXM1092845; biggM:dgdg205n31619Z)
- 1,2-Diacyl-3-O-galactosyl-sn-glycerol(20:5(5Z,8Z,11Z,14Z,17Z)/16:1(9Z)) (MNXM1093378; biggM:mgdg205n31619Z)
- 1,2-Diacyl-3-O-galactosyl-sn-glycerol(20:5(5Z,8Z,11Z,14Z,17Z)/16:2(9Z,12Z)) (MNXM1093379; biggM:mgdg205n3162n4)

The same reaction in each source database:
- BiGG: Digalactosyl-diacylglycerol(20:5(5Z,8Z,11Z,14Z,17Z)/16:1(9Z)) + 1,2-Diacyl-sn-glycerol(20:5(5Z,8Z,11Z,14Z,17Z)/16:2(9Z,12Z)) = 1,2-Diacyl-3-O-galactosyl-sn-glycerol(20:5(5Z,8Z,11Z,14Z,17Z)/16:1(9Z)) + 1,2-Diacyl-3-O-galactosyl-sn-glycerol(20:5(5Z,8Z,11Z,14Z,17Z)/16:2(9Z,12Z))

Names: Galactolipid galactosyltransferase(20:5(5Z,8Z,11Z,14Z,17Z)/16:1(9Z))

Source identifiers: BiGG GGGT_EPA_HDE_12_h
MetaNetX MNXR157591
